# Eprosartan
KEGG compound C07467

Properties
- Formula: C23H24N2O4S
- Exact mass: 424.1457
- Mol weight: 424.5127

Comment
- Same as: D04040

Cross-references
- CAS: 133040-01-4
- PubChem: 9670
- ChEBI: 4814
- NIKKAJI: J380.264G
